MNXR201646: reaction in the MetaNetX namespace

Reaction: GDP + NAD(+) = H(+) + nicotinamide + N(2)-(ADP-D-ribosyl)-GDP
Mass and charge balanced.
Compounds:
- GDP (MNXM1103285; chebi:58189), C10H12N5O11P2, charge -3, SMILES NC1=NC2=C(N=CN2[C@@H]2O[C@H](COP(=O)([O-])OP(=O)([O-])[O-])[C@@H](O)[C@H]2O)C(=O)N1
- NAD(+) (MNXM8; chebi:57540), C21H26N7O14P2, charge -1, SMILES NC(=O)C1=CC=C[N+]([C@@H]2O[C@H](COP(=O)([O-])OP(=O)([O-])OC[C@H]3O[C@@H](N4C=NC5=C4N=CN=C5N)[C@H](O)[C@@H]3O)[C@@H](O)[C@H]2O)=C1
- H(+) (MNXM1; mnx:PROTON), H, charge 1, SMILES [H+]
- nicotinamide (MNXM216; chebi:17154), C6H6N2O, charge 0, SMILES NC(=O)C1=CC=CN=C1
- N(2)-(ADP-D-ribosyl)-GDP (MNXM746808; chebi:142713), C25H31N10O24P4, charge -5, SMILES NC1=NC=NC2=C1N=CN2[C@@H]1O[C@H](COP(=O)([O-])OP(=O)([O-])OC[C@H]2OC(NC3=NC4=C(N=CN4[C@@H]4O[C@H](COP(=O)([O-])OP(=O)([O-])[O-])[C@@H](O)[C@H]4O)C(=O)N3)[C@H](O)[C@@H]2O)[C@@H](O)[C@H]1O

The same reaction in each source database:
- Rhea 71907: GDP + NAD(+) = N(2)-(ADP-D-ribosyl)-GDP + nicotinamide + H(+)
